Kinetic measurements of one enzymatic reaction
Homo sapiens: enzyme, SLC22A2 (O15244). Source: Differential pharmacological in vitro properties of organic cation transporters and regional distribution in rat brain (PMID 16581093).
  - forward direction
Homo sapiens: enzyme, SLC22A2 (O15244). Source: Human neurons express the polyspecific cation transporter hOCT2, which translocates monoamine neurotransmitters, amantadine, and memantine (PMID 9687576).
  - forward direction; tissue neuron
Homo sapiens: enzyme, SLC22A1 (O15245). Source: Amino acids in transmembrane helix 1 confer major functional differences between human and mouse orthologs of the polyspecific membrane transporter OCT1 (PMID 35469921).
  - forward direction
Mus musculus: enzyme, Slc22a1 (O08966). Source: Amino acids in transmembrane helix 1 confer major functional differences between human and mouse orthologs of the polyspecific membrane transporter OCT1 (PMID 35469921).
  - forward direction
Rattus norvegicus: enzyme, Slc22a3 (O88446). Source: Differential pharmacological in vitro properties of organic cation transporters and regional distribution in rat brain (PMID 16581093).
  - forward direction; tissue brain
Rattus norvegicus: enzyme, Slc22a1 (Q63089). Source: Differential pharmacological in vitro properties of organic cation transporters and regional distribution in rat brain (PMID 16581093).
  - forward direction; tissue brain
Rattus norvegicus: enzyme, Slc22a2 (Q9R0W2). Source: Differential pharmacological in vitro properties of organic cation transporters and regional distribution in rat brain (PMID 16581093).
  - forward direction; tissue brain
Rattus norvegicus: enzyme, Slc22a2 (Q9R0W2). Source: Transport of monoamine transmitters by the organic cation transporter type 2, OCT2 (PMID 9812985).
  - forward direction; tissue kidney
  - forward direction; tissue kidney; inhibited by Disprocynium 24
  - forward direction; tissue kidney; inhibited by Corticosterone

Reaction: Serotonin <-> Serotonin (SABIO-RK)